Mageb4 (MGI:MGI:2148568)
Organism: Mus musculus
Type: Gene Ontology causal activity model

Annotated activities:
- Mageb4 has no recorded molecular function [GO_REF:0000015]
Other statements:
- Mageb4 (located in cytoplasm) [PMID 10706124]